Organism: Homo sapiens
Source: DisGeNet, disease

Members (59):
ABCB1, ADRA2A, AKT1, ALB, AUTS2, BDNF, CHD2, CHRM1, CHRM2, CNTNAP2, ERN1, FLNA, FOLR1, FOS, FOSB, GABRB3, GFAP, GPX1, GRIN2A, GRIN2B, GRM1, HCN1, ILK, KCNAB2, KCNH1, KCNQ2, L2HGDH, MEF2C, NPY, NPY2R, OPRD1, OPRM1, P2RX2, P2RX4, PCDH19, POLG, POMC, RAB39B, SCN1A, SCN2A, SCN8A, SELENOW, SLC12A2, SLC12A5, SLC1A1, SLC1A2, SLC1A3, SLC4A10, SPARCL1, STAMBP
STX1B, SYNGAP1, TGFB1, TSC1, TSC2, TXNRD1, UBE3A, VDAC1, VDAC2

Category: Epilepsy